Reaction: 2-n-Propyl-4-oxopentanoic acid <=> 2-Propylsuccinic acid
KEGG reaction R08333

[Equation]
2-n-Propyl-4-oxopentanoic acid <=> 2-Propylsuccinic acid

[Compounds]
* 2-n-Propyl-4-oxopentanoic acid (C16655, C8H14O3)
* 2-Propylsuccinic acid (C16657, C7H12O4)

[Substrate-product pairs]
* 2-n-Propyl-4-oxopentanoic acid / 2-Propylsuccinic acid (RC02280)

[Pathways]
* Drug metabolism - cytochrome P450 (map00982)

[Comment]
* unclear reaction
* incomplete reaction
